A lipid-related gene of Macaca mulatta (LIPID MAPS Proteome Database).

EC Number: 3.2.1.52
Catalytic Activity: Hydrolysis of terminal non-reducing N-acetyl- D-hexosamine residues in N-acetyl-beta-D-hexosaminides.
Similarity: Belongs to the glycosyl hydrolase 20 family.
KEGG pathways: Amino sugar and nucleotide sugar metabolism; Glycosaminoglycan degradation; Glycosphingolipid biosynthesis - ganglio series; Glycosphingolipid biosynthesis - globo series; Keratan sulfate degradation; Lysosome; Metabolic pathways; Other glycan degradation
GO function: beta-N-acetylhexosaminidase activity (IEA)
GO process: adult walking behavior (IEA); carbohydrate metabolic process (IEA); cell morphogenesis involved in neuron differentiation (IEA); ganglioside catabolic process (IEA); glycosaminoglycan metabolic process (IEA); lipid storage (IEA); lysosome organization (IEA); myelination (IEA); neuromuscular process controlling balance (IEA); neuromuscular process controlling posture (IEA); sensory perception of sound (IEA); sexual reproduction (IEA); skeletal system development (IEA)
GO component: lysosome (IEA); membrane (IEA)
Domains: Beta-hexosaminidase, eukaryotic type, N-terminal; Beta_hexosaminidase_sua/sub; Chitobiase/beta-hexosaminidase domain 2-like; Glycoside hydrolase family 20, catalytic core; Glycoside hydrolase superfamily; Glycoside hydrolase, catalytic domain

The entry described above is HEXA, hexosaminidase A (alpha polypeptide) (Macaca mulatta).